Membranes, Ion Channels, and Transporters of the NE.(A) Membrane structure of the nuclear envelope
Ion Channels at the Nucleus: Electrophysiology Meets the Genome. Antonius J.M. Matzke, et al. Mol Plant. 2010 Jul;3(4):642-652. PMC2910552, F1

Membranes, Ion Channels, and Transporters of the NE.(A) Membrane structure of the nuclear envelope. ONM, outer nuclear membrane; INM, inner nuclear membrane; PNS, perinuclear space; ER, endoplasmic reticulum; NR, nucleoplasmic reticulum; NPC, nuclear pore complex (depicted as two yellow bars).(B) Three routes of ion transport at the nuclear periphery (bidirectional black arrows): through the NPC (1), across the ONM (2), and across the INM (3).(C) Reported ion channel activities in the NE of mammalian cells. IP3-regulated Ca2+ channels in the INM (including the NR) and ONM are presumed to release Ca2+ from the perinuclear space into the nucleoplasm and cytoplasm, respectively. A Ca2+-ATPase has been identified in the ONM. The direction of ion flow is unknown for K+ and Cl– channels.(D) Nuclear membrane ion channels, transporters, and NUPs acting in the Nod factor signaling pathway. Related cation channels (DMI1, CASTOR, POLLUX, and SYM8) and two NPC proteins (NUP85 and NUP133; enlarged for emphasis) have been identified in genetic screens for nodulation-defective mutants in several species of leguminous plants. These proteins are needed for Ca2+ oscillations (zig-zag line) that occur on both sides of the NE during Nod factor signaling (). CASTOR and POLLUX (blue ovals) may be K+ channels that regulate the membrane potential of the INM and/or ONM to trigger release of Ca2+ from the perinuclear space through as yet unidentified voltage-sensitive Ca2+ channels (red ovals) (). An (unknown) Ca2+-ATPase (orange spheres) presumably pumps Ca2+ back into the perinuclear space. A hypothetical function of NUP85 and NUP133 in perinuclear Ca2+ oscillations is regulation of the Ca2+ permeability of NPCs (Downie and Oldroyd, 2008).
